C1a-C1b:*-C1d:C6a-C6a
KEGG reaction class RC01118 (atom-type changes at the reaction centre, the different atoms and the matched atoms)

[Substrate-product pairs]
  Acetate / Citrate
  Acetate / (S)-2-Methylmalate
  Acetate / 3-Hydroxy-3-(4-methylpent-3-en-1-yl)glutaryl-CoA

[Reactions]
  Citrate <=> Acetate + Oxaloacetate (R00362)
  (S)-2-Methylmalate <=> Acetate + Pyruvate (R00325)
  3-Hydroxy-3-(4-methylpent-3-en-1-yl)glutaryl-CoA <=> 7-Methyl-3-oxo-6-octenoyl-CoA + Acetate (R08090)

[Pathways]
  C5-Branched dibasic acid metabolism (rn00660)

[Orthologs]
  hydroxymethylglutaryl-CoA lyase [EC:4.1.3.4] (K01640)
  citrate lyase subunit alpha / citrate CoA-transferase [EC:2.8.3.10] (K01643)
  citrate lyase subunit beta / citryl-CoA lyase [EC:4.1.3.34] (K01644)
  citrate lyase subunit gamma (acyl carrier protein) (K01646)
